NME2 (NME/NM23 nucleoside diphosphate kinase 2)
Homo sapiens, iPTMnet

Substrates (phosphorylation sites) (2):
- KCNN4 (potassium calcium-activated channel subfamily N member 4): H358 (SIGNOR); PMID 17157250, 18796614
- NME2 (NME/NM23 nucleoside diphosphate kinase 2): H118 (HPRD); S44 (HPRD); H233 (HPRD); S159 (HPRD); S44 (SIGNOR); PMID 1851158, 8245015
